Organism: Homo sapiens

Ligands in cell-cell communication lists:
- Calcium: listed by MEBOCOST; metabolite channel

Receptor: KCNN2
Protein name: Small conductance calcium-activated potassium channel protein 2